Automatic matches of the figure's words to Homo sapiens gene names (unchecked): MYB, ICE1, CBL, ERF

Caption: The mechanism of cold tolerance in plants. Cold is sensed by receptors in the plant membrane and followed by the increase of Ca2+, CAMP, ROS, and ABA as well. The chloroplast modulates the signal to the nucleus through ROS production while Ca2+signaling mediates plant response to cold stress. Besides, Ca2+, CAMP, and ROS signaling mediate signal transduction via CBL, CPKs/CDPKs, and CIPKs to the nucleus through a pathway mediated by ICE-CBF TFs. The MEKK1–MKK2–MPK4 cascade and mitogen-activated protein kinases also involve in the gene regulatory network to regulate TFs and cold tolerance genes. ICE1 and CBFs (member of AP2/ERF TF family) are associated with the COR signaling pathway to increase cold tolerance in plants. Furthermore, WRKY, bZIP, MYB, bHLH, C2H2, NAC, and other AP2/ERF transcription factor members regulate gene expression for the activation of COR genes. In addition, the CBFs were induced by other TF families, such as WRKY, bHLH, bZIP, MYB, NAC, and C2H2. The up-regulated CBFs regulate and activate the expression of COR genes and resulted in improving cold tolerance in plants
Paper: AP2/ERF, an important cold stress-related transcription factor family in plants: A review. Faujiah Nurhasanah Ritonga, et al. Physiol Mol Biol Plants. 2021 Sep;27(9):1953-1968. PMC8484489, F3
Pathway figure: AP2/ERF, an important cold stress-related transcription factor family in plants: A review
